The Liver Nicotinic/Nicotinamide Transporter (LNNT) Family (TC 9.C.10)

Transporter Classification Database family. Class 9: Incompletely Characterized Transport Systems; subclass 9.C: Functionally characterized transporters lacking identified sequences.

Said et al. (2007) have reported the uptake of nicotinic acid (niacin) in human liver cells by an energy dependent, Na+-independent, carrier-mediated process (Km= 1nM). The process was inhibited by nicotinate and nicotinamide but not by unrelated organic anions. Inhibitors of Ca2+-calmodulin inhibited uptake. The carrier was not identified.

The probable transport reaction is:

niacin (out) niacin (in)